Scott2024 - Genome-scale metabolic model of Clostridium luticellarii (BioModels MODEL2411260001): Carbon fixation in photosynthetic organisms
Organism: Clostridium luticellarii
12 reactions and 11 genes.
The model assigns no subsystems; reactions are grouped by the KEGG pathway of their KEGG reaction, so a group may be only a fragment of its pathway.

- 2-Oxoglutarate + L-Alanine <-> L-Glutamate + Pyruvate in the cytosol. L-alanine transaminase (EC 2.6.1.2), encoded by CLJU_RS10450 [PRR78653.1].
- 2-Oxoglutarate + L-Aspartate <-> L-Glutamate + Oxaloacetate in the cytosol. Aspartate transaminase (EC 2.6.1.1), encoded by CLJU_RS10450 [PRR78653.1].
- ATP + Oxaloacetate -> ADP + CO2 + Phosphoenolpyruvate in the cytosol. Phosphoenolpyruvate carboxykinase (EC 4.1.1.49), encoded by PRR86242.1.
- L-Malate + NAD+ <-> H+ + NADH + Oxaloacetate in the cytosol. Malate dehydrogenase (EC 1.1.1.37, 1.1.1.299), encoded by CLJU_RS12495 [PRR85912.1] or PRR86075.1.
- ATP + Phosphate + Pyruvate -> AMP + H+ + Phosphoenolpyruvate + Diphosphate in the cytosol. Pyruvate,phosphate dikinase. (EC 2.7.9.1), encoded by PRR84899.1.
- D-Fructose 1,6-bisphosphate <-> Dihydroxyacetone phosphate + Glyceraldehyde 3-phosphate in the cytosol. Fructose-bisphosphate aldolase (EC 4.1.2.13), encoded by CLJU_RS01375 [PRR86152.1].
- Dihydroxyacetone phosphate <-> Glyceraldehyde 3-phosphate in the cytosol. Triose-phosphate isomerase (EC 5.3.1.1), encoded by CLJU_RS19265 [PRR84695.1].
- Glyceraldehyde 3-phosphate + NAD+ + Phosphate <-> 3-Phospho-D-glyceroyl phosphate + H+ + NADH in the cytosol. Glyceraldehyde-3-phosphate dehydrogenase (EC 1.2.1.12, 1.2.1.59), encoded by CLJU_RS19275 [PRR84697.1] or CLJU_RS06580 [PRR83091.1].
- 3-Phospho-D-glycerate + ATP <-> 3-Phospho-D-glyceroyl phosphate + ADP in the cytosol. Phosphoglycerate kinase (EC 2.7.2.3), encoded by PRR84696.1.
- L-Malate + NAD+ -> CO2 + NADH + Pyruvate in the cytosol. Malic enzyme (NAD) (EC 1.1.1.38, 1.1.1.39), encoded by CLJU_RS12495 [PRR85912.1].
- D-Ribulose 5-phosphate <-> D-Xylulose 5-phosphate in the cytosol. Ribulose 5-phosphate 3-epimerase (EC 5.1.3.1), encoded by CLJU_RS06205 [PRR86430.1].
- L-Malate + NADP+ -> CO2 + NADPH + Pyruvate in the cytosol. Malic enzyme (NADP) (EC 1.1.1.40), encoded by CLJU_RS12495 [PRR85912.1] and PRR86075.1.

Genes: CLJU_RS10450, CLJU_RS01375, CLJU_RS19275, CLJU_RS06580, CLJU_RS12495, CLJU_RS06205, CLJU_RS19265, PRR86242.1, PRR84899.1, PRR86075.1, PRR84696.1